Text mining of the figure suggests these Homo sapiens genes: VEGFA, PIGF, VEGFB, VEGFC

Caption: VEGF protein family and receptor signaling pathway. A family of VEGF includes VEGF‐A, VEGF‐B, VEGF‐C, VEGF‐D, VEGF‐E, and PIGF. The high‐affinity receptors that specifically bind to VEGF are called VEGFR, which are mainly divided into VEGFR‐1, VEGFR‐2, and VEGFR‐3. VEGF signaling pathway can induce endothelial cell proliferation, migration, and increase vascular permeability, and then participate in the occurrence and progression of angiogenesis‐dependent diseases. PIGF, placental growth factor; VEGF, vascular endothelial growth factors; VEGFR, vascular endothelial growth factor receptors;
Paper: Hepatocellular carcinoma: signaling pathways, targeted therapy, and immunotherapy. Xiaoting Luo, et al. MedComm (2020). 2024 Feb;5(2). PMC10838672, F1
Pathway figure: VEGF protein family and receptor signaling pathway
